HNF4A
Organism: Homo sapiens

Complexes listed under this subunit:
1. HNF4A x2 [PDB; PDB:3cbb, PDB:4b7w]